NCS1
Organism: Homo sapiens
Identifier: P62166
Protein name: Neuronal calcium sensor 1

Regulation collected from pathway and interaction resources:
1. GRK2 (G protein-coupled receptor kinase 2) acts on NCS1 [HPRD, PhosphoPoint, SPIKE; PMID 12351722, 16189514]
2. IL1RAPL1 (Interleukin-1 receptor accessory protein-like 1) activates NCS1 [HPRD, Lit-BM-17, SIGNOR; PMID 12783849]
3. IL1RAPL2 (X-linked interleukin-1 receptor accessory protein-like 2) activates NCS1 [SIGNOR; PMID 12783849]
4. MYC (Myc proto-oncogene protein) activates NCS1 [SPIKE; PMID 17093053]
5. AR (Androgen receptor) regulates transcription of NCS1 [HTRIdb; PMID 20610535]
6. Binding partners, no direction known: CEP89 [HINT, IntAct; PMID 33961781, 32296183]; DRD5 [HPRD, SPIKE; PMID 12351722, 16189514]; DTX2 [HPRD, HuRI, IntAct, SPIKE; PMID 16189514, 21516116, 25416956, 32296183, 16713569]; PI4KB [BioGRID, HPRD, SPIKE; PMID 14607934, 11526106, 12244129, 16189514]

Intercellular roles and location: intracellular, plasma membrane